Pathway figure: Diagrammatic representation of the integration of leptin and insulin signals in the regulation of energy homeostasis in the central nervous system
Paper: Possible Integrative Actions of Leptin and Insulin Signaling in the Hypothalamus Targeting Energy Homeostasis. Mina Thon, et al. Front Endocrinol (Lausanne). 2016;7:138. PMC5071376, F2
Automatic matches of the figure's words to Homo sapiens gene names (unchecked): POMC, NPY, STAT3
Automatic matches of the figure's words to Mus musculus gene names (unchecked): Pomc, Npy, Stat3

Caption: A diagrammatic representation of the integration of leptin and insulin signals in the regulation of energy homeostasis in the central nervous system. Adipocyte-derived hormone leptin and pancreatic hormone insulin bind to leptin receptors (ObRb) and insulin receptors (IRs), respectively, in the hypothalamus. Leptin and insulin regulate the expression of proopiomelanocortin (POMC) and neuropeptide Y (NPY) neurons in the hypothalamus via the phosphatidylinositol 3-kinase/protein kinase B (PI3K/Akt) signaling pathway to suppress food intake.
